Glutathione metabolism in Escherichia coli W
Subsystem of iEC1364_W, a genome-scale metabolic model of Escherichia coli W. It holds 1 reaction and 1 gene.
The model file names no subsystems; reactions are grouped by the subsystem or pathway that their identifiers have in BiGG, VMH, KEGG or MetaCyc, so a group may be only a fragment of its pathway.

reaction | equation | compartment | EC | gene rule | PMID
GTHPi: Glutathione peridoxase | 2 Reduced glutathione + Hydrogen peroxide -> Oxidized glutathione + 2 H2O | cytosol | 1.11.1.9 | btuE [ECW_m1879] | -